NDUFV2 (NADH dehydrogenase (ubiquinone) flavoprotein 2, 24kDa)
Signalling relations curated in SPIKE. Organism: Homo sapiens.

- Member of: FP sub-complex (complex)
- Interacts with: KAT5 (IP) [PMID 16169070]; SP110 (IP) [PMID 16169070]; CRMP1 (IP) [PMID 16169070]